Regulated entity: MAPK6
Type: protein
Organism: Homo sapiens
Identifier: Q16659
Protein name: Mitogen-activated protein kinase 6

Curated causal relations that act on it:
1. CDK1 (Cyclin-dependent kinase 1) up-regulates MAPK6 by phosphorylation at Ser705 (TPSAMKSsPQIPHQT), Ser684 (IGIPQFHsPVGSPLK), Ser688 (QFHSPVGsPLKSIQA), Thr698 (KSIQATLtPSAMKSS); acting in CyclinB/CDK1.
  Evidence (PMID 20236090; Homo sapiens): Using ms analysis, we identified four novel phosphorylation sites, ser684, ser688, thr698 and ser705, located at the extreme c-terminus of erk3. All four sites are followed by a proline residue. We have shown that purified cyclin b-cdk1 (cyclindependent kinase 1) phosphorylates these sitesalanine substitution of the four c-terminal phosphorylation sites markedly decreased the half-life of erk3 in mitosis, thereby linking phosphorylation to the stabilization of the kinase.
2. CyclinB/CDK1 (complex: CDK1, CCNB1) up-regulates MAPK6 by phosphorylation at Ser684 (IGIPQFHsPVGSPLK), Thr698 (KSIQATLtPSAMKSS), Ser705 (TPSAMKSsPQIPHQT), Ser688 (QFHSPVGsPLKSIQA).
  Evidence (PMID 20236090; Homo sapiens): Using ms analysis, we identified four novel phosphorylation sites, ser684, ser688, thr698 and ser705, located at the extreme c-terminus of erk3. All four sites are followed by a proline residue. We have shown that purified cyclin b-cdk1 (cyclindependent kinase 1) phosphorylates these sitesalanine substitution of the four c-terminal phosphorylation sites markedly decreased the half-life of erk3 in mitosis, thereby linking phosphorylation to the stabilization of the kinase.
3. MAPK6 (Mitogen-activated protein kinase 6) up-regulates MAPK6 by phosphorylation at Ser189 (YSHKGHLsEGLVTKW).
  Evidence (PMID 8621539; Homo sapiens): Ser189 of erk3, which corresponds to thr183, one of the activating phosphorylation sites of erk2, is autophosphorylated in vitro and phosphorylated in vivo.
4. CDC14A (Dual specificity protein phosphatase CDC14A) destabilizes MAPK6 by dephosphorylation at Ser705 (TPSAMKSsPQIPHQT), Ser688 (QFHSPVGsPLKSIQA), Ser684 (IGIPQFHsPVGSPLK), Thr698 (KSIQATLtPSAMKSS).
  Evidence (PMID 20236090; Homo sapiens): Reciprocally, we found that the phosphatases Cdc14A and Cdc14B (Cdc is cell-division cycle) bind to ERK3 and reverse its C-terminal phosphorylation in mitosis. Importantly, alanine substitution of the four C-terminal phosphorylation sites markedly decreased the half-life of ERK3 in mitosis, thereby linking phosphorylation to the stabilization of the kinase. In vitro phosphorylation of a series of ERK3-deletion mutants by mitotic cell extracts revealed that phosphorylation is confined to the unique C-terminal extension of the protein. Using MS analysis, we identified four novel phosphorylation sites, Ser684, Ser688, Thr698 and Ser705, located at the extreme C-terminus of ERK3.
5. CDC14A (Dual specificity protein phosphatase CDC14A) down-regulates MAPK6 by dephosphorylation at Thr698 (KSIQATLtPSAMKSS), Ser705 (TPSAMKSsPQIPHQT), Ser684 (IGIPQFHsPVGSPLK), Ser688 (QFHSPVGsPLKSIQA).
  Evidence (PMID 20236090; Homo sapiens): Using ms analysis, we identified four novel phosphorylation sites, ser684, ser688, thr698 and ser705, located at the extreme c-terminus of erk3.alanine substitution of the four c-terminal phosphorylation sites markedly decreased the half-life of erk3 in mitosis, thereby linking phosphorylation to the stabilization of the kinase.we found that the phosphatases cdc14a and cdc14b (cdc is cell-division cycle) bind to erk3 and reverse its c-terminal phosphorylation in mitosis.
6. CDC14B (Dual specificity protein phosphatase CDC14B) down-regulates MAPK6 by dephosphorylation at Ser688 (QFHSPVGsPLKSIQA), Ser684 (IGIPQFHsPVGSPLK), Ser705 (TPSAMKSsPQIPHQT), Thr698 (KSIQATLtPSAMKSS).
  Evidence (PMID 20236090; Homo sapiens): Using ms analysis, we identified four novel phosphorylation sites, ser684, ser688, thr698 and ser705, located at the extreme c-terminus of erk3.alanine substitution of the four c-terminal phosphorylation sites markedly decreased the half-life of erk3 in mitosis, thereby linking phosphorylation to the stabilization of the kinase.we found that the phosphatases cdc14a and cdc14b (cdc is cell-division cycle) bind to erk3 and reverse its c-terminal phosphorylation in mitosis.
7. CDC14B (Dual specificity protein phosphatase CDC14B) destabilizes MAPK6 by dephosphorylation at Ser688 (QFHSPVGsPLKSIQA), Thr698 (KSIQATLtPSAMKSS), Ser705 (TPSAMKSsPQIPHQT), Ser684 (IGIPQFHsPVGSPLK).
  Evidence (PMID 20236090; Homo sapiens): Reciprocally, we found that the phosphatases Cdc14A and Cdc14B (Cdc is cell-division cycle) bind to ERK3 and reverse its C-terminal phosphorylation in mitosis. Importantly, alanine substitution of the four C-terminal phosphorylation sites markedly decreased the half-life of ERK3 in mitosis, thereby linking phosphorylation to the stabilization of the kinase. In vitro phosphorylation of a series of ERK3-deletion mutants by mitotic cell extracts revealed that phosphorylation is confined to the unique C-terminal extension of the protein. Using MS analysis, we identified four novel phosphorylation sites, Ser684, Ser688, Thr698 and Ser705, located at the extreme C-terminus of ERK3.
8. DUSP2 (Dual specificity protein phosphatase 2) down-regulates the activity of MAPK6 by dephosphorylation.
  Evidence (PMID 28252035; Homo sapiens): DUSP2 can dephosphorylate both ERK3 and ERK4 when expressed in mammalian cells. Finally, we demonstrate that DUSP2 inhibits ERK3 and ERK4 mediated activation of MK5.